Streptomycin Action Pathway
Source: PathBank, through Pathway Commons. Organism: Homo sapiens.
Genes (0): 
Small molecules (3): ATP; adenosine 5'-monophosphate; diphosphate(4-)
These relations were computed from reaction records, so a cited paper may support only one of the underlying steps.

Relations between its molecules:
- ATP is used to produce adenosine 5'-monophosphate, diphosphate(4-).